XMP biosynthesis via de novo pathway in Streptococcus pyogenes serotype M1

Class: Purine metabolism

Sub-pathway: XMP from IMP
Step 1 of 1: Inosine-5'-monophosphate dehydrogenase, gene guaB (SPy_2206), UniProt P0C0H7, EC 1.1.1.205
  IMP + NAD(+) + H2O = XMP + NADH + H(+) [RHEA:11708]
  Cofactors: K(+)
  Regulation: Mycophenolic acid (MPA) is a non-competitive inhibitor that prevents formation of the closed enzyme conformation by binding to the same site as the amobile flap. In contrast, mizoribine monophosphate (MZP) is a competitive inhibitor that induces the closed conformation. MPA is a potent inhibitor of mammalian IMPDHs but a poor inhibitor of the bacterial enzymes. MZP is a more potent inhibitor of bacterial IMPDH.
  Function: Catalyzes the conversion of inosine 5'-phosphate (IMP) to xanthosine 5'-phosphate (XMP), the first committed and rate-limiting step in the de novo synthesis of guanine nucleotides, and therefore plays an important role in the regulation of cell growth.
  Evidence for the pathway: by sequence model
